Organism: Epichloe festucae (strain E2368)

Member: Nonribosomal peptide synthetase sidN, gene sidN, UniProt K7NCX6, EC 6.3.2.-
  Function: Nonribosomal peptide synthetase required for the biosynthetis of epichloenin A, an extracellular siderophore that plays a crucial role in endophyte-grass symbioses (PubMed:23658520). SidN assembles epichloenin A by activating and incorporating three trans-anhydromevalonylhydroxyornithine (trans-AMHO), 1 glutamine and 4 glycine moieties (PubMed:23658520). Trans-AMHO is produced from L-ornithine via 2 steps involving a L-ornithine N(5)-monooxygenase and an AHMO-N(5)-transacylase that have still to be identified (PubMed:23658520). The third adenylation domain (A3) of sidN incorporates the hydroxamate groups of the siderophore which forms an octahedral iron complex (PubMed:23658520). The other component amino acids are assembled by sidN adenylation domains A1 and A2 (PubMed:23658520).
  Evidence for the pathway: experimental (PMID:23658520)

Pathway: Siderophore biosynthesis in Epichloe festucae (strain E2368).
